Organism: Homo sapiens

Regulation collected from pathway and interaction resources:
1. SP3 (Transcription factor Sp3) induces transcription of [this gene product] [ExTRI, RegNetwork, TRED, TRRUST, DoRothEA confidence A; PMID 15107420, 17980151, 20663886]
2. YY1 (Transcriptional repressor protein YY1) represses transcription of [this gene product] [ExTRI, NTNU.Curated; PMID 20663886]

Intercellular roles and location: ecm, extracellular, intracellular, ligand, secreted, transmembrane

Target: CNMD
Identifier: O75829
Protein name: Leukocyte cell-derived chemotaxin 1